Kinase signaling cascades: an updated mechanistic landscape
Kinase signaling cascades: an updated mechanistic landscape. Ruth Nussinov, et al. Chem Sci. 2025 Aug 19;16(35). PMC12378555, F1

The MAPK pathway. When stimulated by EGF, the EGFR recruits Grb2–SOS1 complexes, which activate Ras. This leads to the phosphorylation of kinase cascades, including Raf, MEK, and ERK. The scaffolding protein, KSR, is also involved in the MAPK pathway. Active ERK exists as either a monomer or a dimer that can phosphorylate cytoplasmic targets. ERK phosphorylation activates or inhibits these targets, thereby regulating their functions. Upon phosphorylation by ERK, RSK negatively regulates the Ras/ERK pathway by inhibiting SOS1 or positively regulating it by phosphorylating CREB; MLCK increases MLC phosphorylation and cell motility; KLC1 acts as a cargo adaptor crucial for cell motility and spreading; Cdc25 activates CDK1 to progress through the G2/M checkpoint; cPLA2 releases arachidonic acid and other fatty acids involved in cellular processes of inflammation and cell growth; MNK phosphorylates eIF4E, a key factor in mRNA translation and cell growth; IKKα is inhibited by ERK, which leads to the suppression of NF-κB-dependent inflammatory genes; MCL-1 is an anti-apoptotic protein that is stabilized by phosphorylation, thus promoting cell survival; BIM is a pro-apoptotic protein that is degraded by phosphorylation, thus promoting cell survival. DUSP is a member of the MAPK phosphatase family that dephosphorylates and deactivates ERK via negative feedback. Active, monomeric, or dimeric ERK translocates to the nucleus and activates transcription factors through phosphorylation. ERK directly activates the transcription factors, such as c-Myc, ELK-1, c-Jun, c-Fos, and Est-1, leading to cell proliferation, cell growth and development. ERK indirectly activates CREB by phosphorylating MSK1. Abbreviations: BIM, Bcl-2 interacting mediator of cell death; cPLA2, cytosolic phospholipase A2; CREB, cAMP-responsive element binding protein; DUSP, dual-specificity phosphatase; IKKα, IκB kinase α; KLC1, kinesin light chain 1; MCL-1, myeloid cell leukemia 1; MLCK, myosin light chain kinase; MNK, MAPK-interacting kinase; MSK1, mitogen- and stress-activated protein kinase 1; NF-κB, nuclear factor-kappa B; RSK, ribosomal S6 kinase

Text mining of the figure suggests these Homo sapiens genes: EGF, CA3, SOS1, GRB2, EGFR, KLC1, CDC25C, ELK1
